Candidate Homo sapiens genes, from OCR of the figure and alias matching: SUMO2, UBC, RNF126, CALR, TNF, DNAJB2, FAF2, RPS20, PSMD12, ECT2, PSMD2

Caption: The carcinogenic mechanisms from normal to stage 1 bladder cancer cells (a), and from stage 1 to stage 4 bladder cancer cells (b). When the accumulated genetic mutations and epigenetic alterations lead to the dysregulation of the TNF pathway in inflammation, the accumulated misfolded proteins in the ER pathway induce cell proliferation in stage 1 bladder cancer (a). The regulations of ER and TNF pathways are adaptive to the accumulated genetic mutations and epigenetic alterations through the SUP pathway. The progression of DNA repair and cell proliferation in stage 1 bladder cancer ultimately results not only in the repression of miR200a and miR200b during metastasis, but also in the regulation of the TNF pathway to metastasis, cell proliferation, and DNA repair in stage 4 bladder cancer (b).
Paper: Network Biomarkers of Bladder Cancer Based on a Genome-Wide Genetic and Epigenetic Network Derived from Next-Generation Sequencing Data. Cheng-Wei Li, et al. Dis Markers. 2016;2016:4149608. PMC4789422, F7
Pathway figure: Carcinogenic mechanisms from normal to stage 1 bladder cancer cells (a), and from stage 1 to stage 4 bladder cancer cells (b)
